MNXR150315: (+)-bornyl diphosphate hydrolase

Reaction: diphosphate + (1R,2S,4R)-borneol = (+)-bornyl-diphosphate + H2O
Mass and charge balanced.
EC numbers: 3.1.3

The same reaction in each source database:
- MetaCyc RXN-13046 ((+)-bornyl diphosphate hydrolase): (+)-bornyl-diphosphate + H2O => (+)-borneol + diphosphate
